SynGO synapse annotation of Grb2
Organism: Rattus norvegicus
Type: Gene Ontology causal activity model
Rationale: GRB2 was detected in crude synaptic vesicle fractions prepared from Rat brain (Figure 1). Various synaptic GRB2 interactors are indentified; Sos1, Dynamin, Synapsin1 and p145/Synaptojanin1 (PMID:7982917).. Experimental description: M&M: "Synaptic fractions were prepared from rat brain as described"

Annotated activities:
1. activity of Grb2 [cell fractionation, direct assay, immunodetection assay, qualitative western immunoblotting: PMID 8022809]
   occurs in: presynapse [PMID 8022809]

Gene products: Grb2